cobaltous chloride (part 1 of 2)
Mus musculus, Comparative Toxicogenomics Database, MeSH C018021

Cobaltous chloride results in increased expression of mRNA:
- Abhd17b, Acd, Adgrv1, Akap13, Arhgap29, Bms1, Brd7, Bst2, Chac1, Clec2h, Cptp, Ctbp1, Cyfip1, Dnajb9, Efl1, Esf1, Fbxo39, Fdps, Fez2, Gbp9, Gsta2, Gstp2, H6pd, Hcn3, Hspa1a, Ifi27, Ifi47, Ift52, Igtp, Inca1, Irgm2, Isg15, Jade1, Kcnab1, Klk5, Lyplal1, Mrps28, Mtfr1, Nampt, Nat8, Nubpl, Oas1g, Ogfr, Oxnad1, Pacs2, Papola, Pno1, Por, Ppil2, Psmb9, Pwwp3a, Rcc2, Rps6ka1, Samd8, Samd9l, Sec24c, Smarcd2, Snap47, Srek1ip1, Taok3, Tbcel, Tmem14c, Tmem51, Txnl4a, Ube3a, Ucp1, Zbp1, Zc3h3 (PMID 21139344)
- Becn1, Ccl2, Cxcl1, Il6, Tnf, Trim63 (PMID 23684559)
- Apaf1, Bax, Ca9, Nfkb1, Trp53 (PMID 24265542)
- Btg2, Cdkn1a, Tubb3, Vegfa (PMID 16772336)
- Ace, Agtr1a, Agtr2 (PMID 25511041)
- Ctf1, Nox1, Nox4 (PMID 16507596)
- Bnip3, Bnip3l (PMID 15375294)
- Cyp2b10, Cyp2b9 (PMID 23528251)
- Gapdh, Ndrg1 (PMID 10646848)
- Hif1a, Il1b (PMID 16504308)
- Hmox1, Slc2a1 (PMID 11043581)
- Igfbp1, Ldha (PMID 16990490)
- Nfatc1, Tnfsf11 (PMID 25966675)
- Apln (PMID 17878221)
- Cyp2a5 (PMID 11038160)
- Epo (PMID 10756076)
- Gbe1 (PMID 15094311)
- Mir210 (PMID 24577088)
- Nos2 (PMID 17169330)
- Slc37a4 (PMID 19074414)
- Tuft1 (PMID 20658530)

Cobaltous chloride results in decreased expression of mRNA:
- Acsl5, Adamts1, Agxt, Arl4a, Bcl11a, Bnip3l, Btg1, Caskin1, Cep85, Clpx, Clrn3, Col3a1, Creld2, Crygd, Cyp2b10, Dhrs2, Dio1, Dusp6, Gadd45g, H3c15, Hao2, Hbb-b1, Igfbp1, Itprip, Lsm6, Macc1, Marcksl1, Mt1, Ocel1, Or5b108, Or8c8, Or9k2b, Ptp4a1, Rcan1, Ren2, Slc24a4, Slco1a4, Tas2r115, Tfrc, Tubb2a, Tut1, Txnip, Xlr3b, Zfp277 (PMID 21139344)
- Alpl, Ccnd1, Nes, Runx2, Trp53 (PMID 16772336)
- Adipoq, Cebpa, Pparg, Sod3 (PMID 20594416)
- Bcl2, Hif1a (PMID 24265542)
- Cyp2c29, Cyp3a11 (PMID 23528251)
- Sp7, Tnfrsf11b (PMID 25966675)
- Ace2 (PMID 25511041)
- Agtr1a (PMID 21825224)
- Cyp11a1 (PMID 24328340)
- Idh1 (PMID 16990490)
- Nox4 (PMID 24412703)

Cobaltous chloride results in increased expression of protein:
- Ctf1, Cyba, Ncf1, Ncf2, Nox1, Nox4 (PMID 16507596)
- Il10, Il2, Il4, Il5, Il6, Tnf (PMID 20511350)
- Eno2, Epo, Map2, Tubb3, Vegfa (PMID 16772336)
- Becn1, Fbxo32 (PMID 23684559)
- Bnip3, Bnip3l (PMID 15375294)
- Cxcl2, Il1a (PMID 23178550)
- Ace (PMID 25511041)
- Apln (PMID 17878221)
- Bax (PMID 23251428)
- Cyp2a5 (PMID 9698299)
- Epas1 (PMID 24503013)
- Hif1a (PMID 12479793)
- Ifng (PMID 24218148)
- Igfbp1 (PMID 16990490)
- Nos2 (PMID 22472292)
- Nr1i3 (PMID 23528251)
- Nt5e (PMID 27590504)
- Pcna (PMID 23384249)
- Tuft1 (PMID 20658530)

Cobaltous chloride results in decreased expression of protein:
- Ccnd1, Nes (PMID 16772336)
- Ocln, Tjp1 (PMID 21617913)
- Ace2 (PMID 25511041)
- Agtr1a (PMID 21825224)
- Alpl (PMID 25966675)
- Cyp2c29 (PMID 12051692)
- Gad1 (PMID 29107683)
- Hif1a (PMID 24265542)
- Nox4 (PMID 24412703)
- Tacc3 (PMID 36739938)

Cobaltous chloride results in increased secretion of protein:
- Cd86, Icam1, Il1b, Il6 (PMID 19844976)
- Adipoq, Lep (PMID 22019852)
- Ifng, Il2 (PMID 22245253)
- Tnf (PMID 23384249)
- Vegfa (PMID 20850416)

Cobaltous chloride affects the localization of protein:
- Aifm1 (PMID 17169330)
- Hif1a (PMID 16772336)
- Rela (PMID 23684559)
- Tesmin (PMID 12606435)

Cobaltous chloride results in increased activity of protein:
- Casp3 (PMID 23251428)
- Hif1a (PMID 16772336)
- Nr1i3 (PMID 30203046)

Cobaltous chloride affects the expression of mRNA:
- Lrp5, Runx2 (PMID 25966675)
- Egln1 (PMID 14686790)

Cobaltous chloride results in increased phosphorylation of protein:
- Mapk1, Mapk3 (PMID 16507596)
- Fyn (PMID 20850416)

Cobaltous chloride results in decreased phosphorylation of protein:
- Akt1 (PMID 23684559)

Cobaltous chloride affects the secretion of protein:
- Apln (PMID 17878221)

Cobaltous chloride affects the activity of protein:
- Casp8 (PMID 23684559)

Cobaltous chloride results in increased stability of protein:
- Hif1a (PMID 17169330)

Cobaltous chloride results in increased degradation of protein:
- Nfkbia (PMID 22472292)

Interactions in context:
- bisphenol A diglycidyl ether affects the reaction [[cobaltous chloride co-treated with lipopolysaccharide, E coli O55-B5 co-treated with Phloretin] results in increased expression of ADIPOQ mRNA] (PMID 32408695)
- bisphenol A diglycidyl ether affects the reaction [[cobaltous chloride co-treated with Phloretin] affects the expression of ADIPOQ mRNA] (PMID 32408695)
- bisphenol A diglycidyl ether affects the reaction [[cobaltous chloride co-treated with Phlorhizin] affects the expression of ADIPOQ mRNA] (PMID 32408695)
- bisphenol A diglycidyl ether inhibits the reaction [Phloretin inhibits the reaction [[cobaltous chloride co-treated with lipopolysaccharide, E coli O55-B5] results in decreased secretion of ADIPOQ protein]] (PMID 32408695)
- [cobaltous chloride co-treated with lipopolysaccharide, E coli O55-B5 co-treated with Phloretin] results in increased expression of ADIPOQ mRNA (PMID 32408695)
- [cobaltous chloride co-treated with lipopolysaccharide, E coli O55-B5] results in decreased secretion of ADIPOQ protein (PMID 32408695)
- [cobaltous chloride co-treated with Phloretin] affects the expression of ADIPOQ mRNA (PMID 32408695)
- [cobaltous chloride co-treated with Phlorhizin] affects the expression of ADIPOQ mRNA (PMID 32408695)
- Phloretin inhibits the reaction [[cobaltous chloride co-treated with lipopolysaccharide, E coli O55-B5] results in decreased secretion of ADIPOQ protein] (PMID 32408695)
- [1,3-dipropyl-8-cyclopentylxanthine binds to and results in decreased activity of ADORA1 protein] which results in increased susceptibility to cobaltous chloride (PMID 18727925)
- ADORA1 protein results in decreased susceptibility to cobaltous chloride (PMID 18727925)
- [2-chloro-N(6)-(3-iodobenzyl)adenosine-5'-N-methyluronamide binds to and results in increased activity of ADORA3 protein] which results in decreased susceptibility to cobaltous chloride (PMID 18727925)
- ADORA3 protein results in decreased susceptibility to cobaltous chloride (PMID 18727925)
- cobaltous chloride results in increased expression of and results in increased secretion of AGT protein (PMID 25511041)
- [cobaltous chloride co-treated with chromic chloride] results in decreased expression of ALPL protein (PMID 25966675)
- cobaltous chloride promotes the reaction [GDF2 protein results in increased activity of ALPL protein] (PMID 23203800)
- HIF1A protein promotes the reaction [cobaltous chloride promotes the reaction [GDF2 protein results in increased activity of ALPL protein]] (PMID 23203800)
- bisphenol A diglycidyl ether affects the reaction [[cobaltous chloride co-treated with lipopolysaccharide, E coli O55-B5 co-treated with Phloretin] results in increased expression of ANGPTL4 mRNA] (PMID 32408695)
- bisphenol A diglycidyl ether affects the reaction [[cobaltous chloride co-treated with Phloretin] affects the expression of ANGPTL4 mRNA] (PMID 32408695)
- [cobaltous chloride co-treated with lipopolysaccharide, E coli O55-B5 co-treated with Phloretin] results in increased expression of ANGPTL4 mRNA (PMID 32408695)
- [cobaltous chloride co-treated with Phloretin] affects the expression of ANGPTL4 mRNA (PMID 32408695)
- [rhodioloside co-treated with cobaltous chloride] results in increased expression of ANGPTL4 mRNA (PMID 39197164)
- [rhodioloside co-treated with cobaltous chloride] results in increased expression of ANGPTL4 protein (PMID 39197164)
- [cobaltous chloride co-treated with 3-(5'-hydroxymethyl-2'-furyl)-1-benzylindazole] results in increased expression of APAF1 mRNA (PMID 24265542)
- HIF1A gene mutant form inhibits the reaction [cobaltous chloride affects the secretion of APLN protein] (PMID 17878221)
- ARNT affects the reaction [cobaltous chloride results in increased expression of HMOX1 mRNA] (PMID 11043581)
- ARNT affects the reaction [cobaltous chloride results in increased expression of SLC2A1 mRNA] (PMID 11043581)
- [bisphenol A diglycidyl ether co-treated with Phlorhizin] promotes the reaction [[cobaltous chloride co-treated with lipopolysaccharide, E coli O55-B5] results in increased expression of BAD protein] (PMID 32408695)
- bisphenol A diglycidyl ether inhibits the reaction [Phloretin inhibits the reaction [[cobaltous chloride co-treated with lipopolysaccharide, E coli O55-B5] results in increased expression of BAD protein]] (PMID 32408695)
- bisphenol A diglycidyl ether promotes the reaction [[cobaltous chloride co-treated with lipopolysaccharide, E coli O55-B5] results in increased expression of BAD protein] (PMID 32408695)
- [cobaltous chloride co-treated with lipopolysaccharide, E coli O55-B5] results in increased expression of BAD protein (PMID 32408695)
- Phloretin inhibits the reaction [[cobaltous chloride co-treated with lipopolysaccharide, E coli O55-B5] results in increased expression of BAD protein] (PMID 32408695)
- 3-(5'-hydroxymethyl-2'-furyl)-1-benzylindazole promotes the reaction [cobaltous chloride results in increased expression of BAX mRNA] (PMID 24265542)
- cobaltous chloride inhibits the reaction [Acrylonitrile results in increased expression of BAX protein] (PMID 39615733)
- [cobaltous chloride co-treated with 3-(5'-hydroxymethyl-2'-furyl)-1-benzylindazole] results in decreased expression of BCL2 mRNA (PMID 24265542)
- cobaltous chloride inhibits the reaction [Acrylonitrile results in decreased expression of BCL2 protein] (PMID 39615733)
- [bisphenol A diglycidyl ether co-treated with Phlorhizin] promotes the reaction [[cobaltous chloride co-treated with lipopolysaccharide, E coli O55-B5] results in decreased expression of BCL2L1 protein] (PMID 32408695)
- bisphenol A diglycidyl ether inhibits the reaction [Phloretin inhibits the reaction [[cobaltous chloride co-treated with lipopolysaccharide, E coli O55-B5] results in decreased expression of BCL2L1 protein]] (PMID 32408695)
- bisphenol A diglycidyl ether promotes the reaction [[cobaltous chloride co-treated with lipopolysaccharide, E coli O55-B5] results in decreased expression of BCL2L1 protein] (PMID 32408695)
- [cobaltous chloride co-treated with lipopolysaccharide, E coli O55-B5] results in decreased expression of BCL2L1 protein (PMID 32408695)
- Phloretin inhibits the reaction [[cobaltous chloride co-treated with lipopolysaccharide, E coli O55-B5] results in decreased expression of BCL2L1 protein] (PMID 32408695)
- [cobaltous chloride co-treated with lipopolysaccharide, E coli O55-B5] results in increased expression of BCL2L11 protein (PMID 32408695)
- Phloretin inhibits the reaction [[cobaltous chloride co-treated with lipopolysaccharide, E coli O55-B5] results in increased expression of BCL2L11 protein] (PMID 32408695)
- cobaltous chloride inhibits the reaction [Acrylonitrile results in decreased expression of BECN1 protein] (PMID 39615733)
- cobaltous chloride inhibits the reaction [Acrylonitrile results in decreased expression of BNIP3 protein] (PMID 39615733)
- 3-(5'-hydroxymethyl-2'-furyl)-1-benzylindazole inhibits the reaction [cobaltous chloride results in increased expression of CAR9 mRNA] (PMID 24265542)
- Acetylcysteine inhibits the reaction [POMC protein promotes the reaction [cobaltous chloride results in increased activity of CASP3 protein]] (PMID 24412703)
- lysophosphatidic acid analog inhibits the reaction [cobaltous chloride results in increased activity of CASP3 protein] (PMID 23251428)
- lysophosphatidic acid inhibits the reaction [cobaltous chloride results in increased activity of CASP3 protein] (PMID 23251428)
- POMC protein promotes the reaction [cobaltous chloride results in increased activity of CASP3 protein] (PMID 24412703)
- bisphenol A diglycidyl ether affects the reaction [[cobaltous chloride co-treated with lipopolysaccharide, E coli O55-B5 co-treated with Phloretin] results in increased expression of CCL2 mRNA] (PMID 32408695)
- bisphenol A diglycidyl ether affects the reaction [[cobaltous chloride co-treated with Phloretin] affects the expression of CCL2 mRNA] (PMID 32408695)
- bisphenol A diglycidyl ether affects the reaction [[cobaltous chloride co-treated with Phlorhizin] affects the expression of CCL2 mRNA] (PMID 32408695)
- CCL2 results in increased susceptibility to cobaltous chloride (PMID 23043544)
- [cobaltous chloride co-treated with chromic chloride] results in increased expression of CCL2 mRNA (PMID 25966675)
- [cobaltous chloride co-treated with lipopolysaccharide, E coli O55-B5 co-treated with Phloretin] results in increased expression of CCL2 mRNA (PMID 32408695)
- [cobaltous chloride co-treated with Phloretin] affects the expression of CCL2 mRNA (PMID 32408695)
- [cobaltous chloride co-treated with Phlorhizin] affects the expression of CCL2 mRNA (PMID 32408695)
- 3-(5'-hydroxymethyl-2'-furyl)-1-benzylindazole promotes the reaction [cobaltous chloride results in increased expression of CDKN1A mRNA] (PMID 24265542)
- cobaltous chloride inhibits the reaction [Lipopolysaccharides results in increased activity of CHUK protein] (PMID 10820281)
- 2-(4-morpholinyl)-8-phenyl-4H-1-benzopyran-4-one inhibits the reaction [cobaltous chloride results in increased expression of CTF1 protein] (PMID 16507596)
- 2-Methoxyestradiol inhibits the reaction [cobaltous chloride results in increased expression of CTF1 protein] (PMID 16507596)
- 6-(4-fluorophenyl)-2,3-dihydro-5-(4-pyridinyl)imidazo(2,1-b)thiazole inhibits the reaction [cobaltous chloride results in increased expression of CTF1 protein] (PMID 16507596)
- acetovanillone inhibits the reaction [cobaltous chloride results in increased expression of CTF1 protein] (PMID 16507596)
- diphenyleneiodonium inhibits the reaction [cobaltous chloride results in increased expression of CTF1 protein] (PMID 16507596)
- pyrazolanthrone inhibits the reaction [cobaltous chloride results in increased expression of CTF1 protein] (PMID 16507596)
- U 0126 inhibits the reaction [cobaltous chloride results in increased expression of CTF1 protein] (PMID 16507596)
- [cobaltous chloride co-treated with rhodioloside] results in increased expression of CTSK mRNA (PMID 39197164)
- 1-propyl-8-(4-sulfophenyl)xanthine inhibits the reaction [[BAY 60-6583 co-treated with cobaltous chloride] results in increased expression of CXCL12 protein] (PMID 27590504)
- [BAY 60-6583 co-treated with cobaltous chloride] results in increased expression of CXCL12 protein (PMID 27590504)
- cobaltous chloride inhibits the reaction [Tetrachlorodibenzodioxin results in increased expression of CYP1A1 mRNA] (PMID 10799651, 10823667)
- [BAY 60-6583 co-treated with cobaltous chloride] results in increased expression of FGF2 protein (PMID 27590504)
- 2-(4-morpholinyl)-8-phenyl-4H-1-benzopyran-4-one inhibits the reaction [cobaltous chloride results in increased phosphorylation of FYN protein] (PMID 20850416)
- 6-hydroxy-2,5,7,8-tetramethylchroman-2-carboxylic acid inhibits the reaction [cobaltous chloride results in increased phosphorylation of FYN protein] (PMID 20850416)
- Acetylcysteine inhibits the reaction [cobaltous chloride results in increased phosphorylation of FYN protein] (PMID 20850416)
- AG 1879 inhibits the reaction [cobaltous chloride results in increased phosphorylation of FYN protein] (PMID 20850416)
- HIF1A protein affects the reaction [cobaltous chloride results in increased expression of GAPDH mRNA] (PMID 10646848)
- 3-(5'-hydroxymethyl-2'-furyl)-1-benzylindazole inhibits the reaction [cobaltous chloride results in decreased expression of HIF1A protein] (PMID 24265542)
- 3-(5'-hydroxymethyl-2'-furyl)-1-benzylindazole inhibits the reaction [cobaltous chloride results in increased expression of HIF1A protein] (PMID 24265542)
- bisphenol A diglycidyl ether affects the reaction [[cobaltous chloride co-treated with lipopolysaccharide, E coli O55-B5 co-treated with Phloretin] results in increased expression of HIF1A mRNA] (PMID 32408695)
- [cobaltous chloride co-treated with lipopolysaccharide, E coli O55-B5 co-treated with Phloretin] results in increased expression of HIF1A mRNA (PMID 32408695)
- cobaltous chloride inhibits the reaction [3-(5'-hydroxymethyl-2'-furyl)-1-benzylindazole results in increased expression of HIF1A mRNA] (PMID 24265542)
- cobaltous chloride inhibits the reaction [Acrylonitrile results in decreased expression of HIF1A protein] (PMID 39615733)
- cobaltous chloride promotes the reaction [[HIF1A protein binds to IL1B promoter] which results in increased expression of IL1B mRNA] (PMID 16504308)
- Echinomycin inhibits the reaction [cobaltous chloride results in increased activity of HIF1A protein] (PMID 16772336)
- HIF1A inhibits the reaction [cobaltous chloride results in increased expression of IL10 protein] (PMID 20511350)
- HIF1A inhibits the reaction [cobaltous chloride results in increased expression of IL4 protein] (PMID 20511350)
- HIF1A inhibits the reaction [cobaltous chloride results in increased expression of IL5 protein] (PMID 20511350)
- HIF1A promotes the reaction [cobaltous chloride results in increased expression of IL6 protein] (PMID 20511350)
- HIF1A promotes the reaction [cobaltous chloride results in increased expression of TNF protein] (PMID 20511350)
- HIF1A protein affects the reaction [cobaltous chloride results in increased expression of NDRG1 mRNA] (PMID 10646848)
- HIF1A protein promotes the reaction [cobaltous chloride results in increased expression of VEGFA protein] (PMID 19502547)
- HIF1A protein results in increased susceptibility to cobaltous chloride (PMID 15375294)
- [rhodioloside co-treated with cobaltous chloride] results in increased expression of and results in increased localization of HIF1A protein (PMID 39197164)
- [rhodioloside co-treated with cobaltous chloride] results in increased expression of HIF1A mRNA (PMID 39197164)
- Y 27632 promotes the reaction [cobaltous chloride affects the localization of HIF1A protein] (PMID 16772336)
- [Tetrachlorodibenzodioxin co-treated with cobaltous chloride] affects the expression of HMOX1 mRNA (PMID 18691609)
- cobaltous chloride results in increased expression of and affects the localization of HSP90B1 protein (PMID 23684559)
- cobaltous chloride promotes the reaction [[[TNF protein co-treated with IFNG protein] results in increased expression of NOS2 protein] which results in increased chemical synthesis of Nitric Oxide] (PMID 8975779)
- NOS2 protein promotes the reaction [cobaltous chloride promotes the reaction [[TNF protein co-treated with IFNG protein] results in increased chemical synthesis of Nitric Oxide]] (PMID 8975779)
- bisphenol A diglycidyl ether affects the reaction [[cobaltous chloride co-treated with lipopolysaccharide, E coli O55-B5 co-treated with Phloretin] results in increased expression of IL1B mRNA] (PMID 32408695)
- bisphenol A diglycidyl ether affects the reaction [[cobaltous chloride co-treated with Phloretin] affects the expression of IL1B mRNA] (PMID 32408695)
- bisphenol A diglycidyl ether affects the reaction [[cobaltous chloride co-treated with Phlorhizin] affects the expression of IL1B mRNA] (PMID 32408695)
- [cobaltous chloride co-treated with lipopolysaccharide, E coli O55-B5 co-treated with Phloretin] results in increased expression of IL1B mRNA (PMID 32408695)
- [cobaltous chloride co-treated with Phloretin] affects the expression of IL1B mRNA (PMID 32408695)
- [cobaltous chloride co-treated with Phlorhizin] affects the expression of IL1B mRNA (PMID 32408695)
- acetovanillone inhibits the reaction [cobaltous chloride results in increased expression of IL6 protein] (PMID 22472292)
- Acetylcysteine inhibits the reaction [cobaltous chloride results in increased expression of IL6 protein] (PMID 22472292)
- Amitrole inhibits the reaction [cobaltous chloride results in increased expression of IL6 protein] (PMID 25820916)
- BAY 11-7085 inhibits the reaction [cobaltous chloride results in increased expression of IL6 protein] (PMID 22472292)
- bisphenol A diglycidyl ether affects the reaction [[cobaltous chloride co-treated with lipopolysaccharide, E coli O55-B5 co-treated with Phloretin] results in increased expression of IL6 mRNA] (PMID 32408695)
- bisphenol A diglycidyl ether affects the reaction [[cobaltous chloride co-treated with Phloretin] affects the expression of IL6 mRNA] (PMID 32408695)
- bisphenol A diglycidyl ether affects the reaction [[cobaltous chloride co-treated with Phlorhizin] affects the expression of IL6 mRNA] (PMID 32408695)
- bisphenol A diglycidyl ether inhibits the reaction [Phloretin inhibits the reaction [[cobaltous chloride co-treated with lipopolysaccharide, E coli O55-B5] results in increased secretion of IL6 protein]] (PMID 32408695)
- [cobaltous chloride co-treated with chromic chloride] results in increased expression of IL6 mRNA (PMID 25966675)
- [cobaltous chloride co-treated with lipopolysaccharide, E coli O55-B5 co-treated with Phloretin] results in increased expression of IL6 mRNA (PMID 32408695)
- [cobaltous chloride co-treated with lipopolysaccharide, E coli O55-B5] results in increased secretion of IL6 protein (PMID 32408695)
- [cobaltous chloride co-treated with Phloretin] affects the expression of IL6 mRNA (PMID 32408695)
- [cobaltous chloride co-treated with Phlorhizin] affects the expression of IL6 mRNA (PMID 32408695)
- cobaltous chloride promotes the reaction [Lipopolysaccharides results in increased expression of IL6 protein] (PMID 22472292)
- Phloretin inhibits the reaction [[cobaltous chloride co-treated with lipopolysaccharide, E coli O55-B5] results in increased secretion of IL6 protein] (PMID 32408695)
- [rhodioloside co-treated with cobaltous chloride] results in increased expression of IL6 mRNA (PMID 39197164)
- [rhodioloside co-treated with cobaltous chloride] results in increased expression of IL6 protein (PMID 39197164)
- SB 203580 inhibits the reaction [cobaltous chloride results in increased expression of IL6 protein] (PMID 22472292)
- bisphenol A diglycidyl ether affects the reaction [[cobaltous chloride co-treated with lipopolysaccharide, E coli O55-B5 co-treated with Phloretin] results in increased expression of LEP mRNA] (PMID 32408695)
- bisphenol A diglycidyl ether affects the reaction [[cobaltous chloride co-treated with Phloretin] affects the expression of LEP mRNA] (PMID 32408695)
- bisphenol A diglycidyl ether affects the reaction [[cobaltous chloride co-treated with Phlorhizin] affects the expression of LEP mRNA] (PMID 32408695)
- [bisphenol A diglycidyl ether co-treated with cobaltous chloride] affects the expression of LEP mRNA (PMID 32408695)
- [cobaltous chloride co-treated with lipopolysaccharide, E coli O55-B5 co-treated with Phloretin] results in increased expression of LEP mRNA (PMID 32408695)
- [cobaltous chloride co-treated with lipopolysaccharide, E coli O55-B5] results in increased secretion of LEP protein (PMID 32408695)
- [cobaltous chloride co-treated with Phloretin] affects the expression of LEP mRNA (PMID 32408695)
- [cobaltous chloride co-treated with Phlorhizin] affects the expression of LEP mRNA (PMID 32408695)
- Phloretin inhibits the reaction [[cobaltous chloride co-treated with lipopolysaccharide, E coli O55-B5] results in increased secretion of LEP protein] (PMID 32408695)
